Kulyashov2020 - Genome-Scale Metabolic Model for Geobacillus icigianus (BioModels BIOMD0000001091): Terpenoid backbone biosynthesis
Organism: Geobacillus icigianus
17 reactions and 28 genes.
The model assigns no subsystems; reactions are grouped by the KEGG pathway of their KEGG reaction, so a group may be only a fragment of its pathway.

- 1-Hydroxy-2-methyl-2-butenyl 4-diphosphate + H+ + NADPH => DMAPP + H2O + NADP in the cytosol. dimethyallyl diphosphate:NADP+ oxidoreductase (EC 1.17.1.2), encoded by EP10_05500 and KFX34892.1. KEGG R07219; MetaNetX MNXR97525.
- Isopentenyldiphosphate <=> DMAPP in the cytosol. Isopentenyl-diphosphate delta3-delta2-isomerase (EC 5.3.3.2), encoded by EP10_08700. Rhea 23287; KEGG R01123; MetaNetX MNXR100796.
- DMAPP + Isopentenyldiphosphate => Geranyldiphosphate + H+ + PPi in the cytosol. GPPSYN-RXN (EC 2.5.1.1), encoded by EP10_06930. Rhea 22411; KEGG R01658; MetaNetX MNXR97512.
- Geranyldiphosphate + Isopentenyldiphosphate => Farnesyldiphosphate + H+ + PPi in the cytosol. Geranyl-diphosphate:isopentenyl-diphosphate geranyltrans-transferase (EC 2.5.1.10), encoded by EP10_06930 or EP10_06930. Rhea 19364; KEGG R02003; MetaNetX MNXR99634.
- Farnesyldiphosphate + Isopentenyldiphosphate => Geranylgeranyl diphosphate + H+ + PPi in the cytosol. trans,trans-Farnesyl-diphosphate:isopentenyl-diphosphate farnesyltranstransferase (EC 2.5.1.29), encoded by EP10_12320 or EP10_12310. Rhea 17656, 17654; KEGG R02061; MetaNetX MNXR99650.
- Farnesyldiphosphate + 8 Isopentenyldiphosphate <=> 8 H+ + 8 PPi + Bactoprenyl diphosphate in the cytosol. Undecaprenyl diphosphate synthase (EC 2.5.1.31), encoded by EP10_17130. Rhea 27552; KEGG R06447.
- 2-C-methyl-D-erythritol4-phosphate + NADP <=> 1-deoxy-D-xylulose5-phosphate + H+ + NADPH in the cytosol. 1-Deoxy-D-xylulose-5-phosphate isomeroreductase (EC 1.1.1.267), encoded by KFX31151.1 and EP10_17140. Rhea 13720; KEGG R05688; MetaNetX MNXR97830.
- 2 Acetyl-CoA <=> Acetoacetyl-CoA + CoA in the cytosol. Acetyl-CoA:acetyl-CoA C-acetyltransferase (EC 2.3.1.9), encoded by EP10_13755 or (EP10_03775 and EP10_12565 and EP10_18145 and EP10_17490) or (KFX35511.1 and EP10_17490 and KFX31217.1 and EP10_18145 and EP10_12565 and KFX31820.1 and EP10_03775 and KFX31002.1). Rhea 21039; KEGG R00238; MetaNetX MNXR95194.
- 1-Hydroxy-2-methyl-2-butenyl 4-diphosphate + H+ + NADH => DMAPP + H2O + NAD in the cytosol. R08210 (EC 1.17.1.2), encoded by EP10_05500 and KFX34892.1. Rhea 24827, 24828; KEGG R08210; MetaNetX MNXR97524, MNXR111778.
- 5-diphosphomevalonate + ATP => ADP + CO2 + Isopentenyldiphosphate + Phosphate in the cytosol. ATP:(R)-5-diphosphomevalonate carboxy-lyase (adding ATP; isopentenyl-diphosphate-forming) (EC 4.1.1.33), encoded by KFX33968.1. Rhea 23733, 23735; KEGG R01121; MetaNetX MNXR97776.
- ATP + Mevalonic acid <=> 5-phosphomevalonate + ADP + H+ in the cytosol. ATP:(R)-mevalonate 5-phosphotransferase (EC 2.7.1.36), encoded by KFX35747.1 and EP10_02835. Rhea 17068; KEGG R02245; MetaNetX MNXR101495, MNXR141925.
- 1-Hydroxy-2-methyl-2-butenyl 4-diphosphate + H+ + NADH => H2O + Isopentenyldiphosphate + NAD in the cytosol. isopentenyl-diphosphate:NAD+ oxidoreductase (EC 1.17.1.2), encoded by EP10_05500 and KFX34892.1. Rhea 24490; KEGG R08209; MetaNetX MNXR100874.
- 2-C-methyl-D-erythritol4-phosphate + CTP <=> 4--cytidine5-diphospho-2-C-methyl-D-erythritol + PPi in the cytosol. CTP: 2-C-Methyl-D-erythritol 4-phosphate cytidylyltransferase (EC 2.7.7.60), encoded by KFX32756.1 and EP10_11900. Rhea 13432; KEGG R05633; MetaNetX MNXR96807.
- 4--cytidine5-diphospho-2-C-methyl-D-erythritol + ATP <=> 2-phospho-4--cytidine5-diphospho-2-C-methyl-D-erythritol + ADP + H+ in the cytosol. ATP:4-(Cytidine 5'-diphospho)-2-C-methyl-D-erythritol 2-phosphotransferase (EC 2.7.1.148), encoded by EP10_15110. Rhea 18440, 18438; KEGG R05634; MetaNetX MNXR96558.
- 2-phospho-4--cytidine5-diphospho-2-C-methyl-D-erythritol <=> 2-C-methyl-D-erythritol2-4-cyclodiphosphate + CMP in the cytosol. 2-Phospho-4-(cytidine 5'-diphospho)-2-C-methyl-D-erythritol CMP-lyase (cyclizing) (EC 4.6.1.12), encoded by EP10_11895 and KFX32755.1. Rhea 23867, 23865; KEGG R05637; MetaNetX MNXR101424.
- 1-Hydroxy-2-methyl-2-butenyl 4-diphosphate + H+ + NADPH => H2O + Isopentenyldiphosphate + NADP in the cytosol. isopentenyl-diphosphate:NAD(P)+ oxidoreductase (EC 1.17.1.2), encoded by EP10_05500 and KFX34892.1. Rhea 24491; KEGG R05884; MetaNetX MNXR109914, MNXR100810.
- Glyceraldehyde3-phosphate + H+ + Pyruvate => CO2 + 1-deoxy-D-xylulose5-phosphate in the cytosol. 1-Deoxy-D-xylulose-5-phosphate pyruvate-lyase (carboxylating) (EC 2.2.1.7), encoded by EP10_06935 or KFX34330.1. Rhea 12608, 12606; KEGG R05636; MetaNetX MNXR97831.

Genes: EP10_05500, KFX34892.1, EP10_12320, EP10_12310, KFX31151.1, EP10_17140, EP10_13755, EP10_03775, EP10_12565, EP10_18145, EP10_17490, KFX35511.1, KFX31217.1, KFX31820.1, KFX31002.1, EP10_08700, EP10_11895, KFX32755.1, EP10_15110, KFX33968.1, KFX35747.1, EP10_02835, KFX32756.1, EP10_11900, EP10_06930, EP10_06935, KFX34330.1, EP10_17130